Organism: Buchnera aphidicola subsp. Schizaphis graminum (strain Sg)

Sub-pathway: L-cysteine from L-serine
Step 1 of 2: Serine acetyltransferase, gene cysE (BUsg_051), UniProt P32003, EC 2.3.1.30
  L-serine + acetyl-CoA = O-acetyl-L-serine + CoA [RHEA:24560]
  Location: Cytoplasm
Step 2 of 2: Cysteine synthase, gene cysK (BUsg_063), UniProt Q8KA48, EC 2.5.1.47
  O-acetyl-L-serine + hydrogen sulfide = L-cysteine + acetate [RHEA:14829]
  Cofactors: pyridoxal 5'-phosphate

Pathway: L-cysteine biosynthesis (amino-acid biosynthesis) in Buchnera aphidicola subsp. Schizaphis graminum (strain Sg).
